Pathway figure: Graphical illustration of mechanism mediating anti-hyperlipidemia effects of Limonin
Paper: Limonin attenuates hyperlipidemia by regulating the gut microbiota-bile acid-farnesoid X receptor axis. Linzi Li, et al. J Transl Med. 2026;24(NA). PMC13020042, F10
Automatic matches of the figure's words to Homo sapiens gene names (unchecked): CYP7A1, CYP8B1, CYP27A1, FGFR4, CYP7B1, BAS

Caption: Graphical illustration of mechanism mediating anti-hyperlipidemia effects of Limonin. The possible mechanisms by which limonin alleviates dyslipidemia are as follows: (1) Reduced relative abundance of BSH-producing microbes induced by Limonin. (2) Boosted conjugated BAs, particularly TCA, T-αMCA, and T-βMCA acting in antagonistic manner on intestinal FXR, (3) The increased conjugated BAs boosted elimination of BAs via feces, and also as endogenous signaling molecules that inhibited activation of intestinal FXR causing FGF15’s reduced production in the distal ileum. (4) The FGF15 through the enterohepatic circulation to enter mice liver, and regulates liver CYP7A1 expression via negative feedback of FGF15-FGFR4 pathway to promoting the synthesis of TC to BA, thereby reducing TC
